Reaction: H2O + Inositol 1,2,4,5-tetrakisphosphate <-> Phosphate + Inositol 1,2,4-trisphosphate (SABIO-RK)

Schizosaccharomyces pombe: phosphoinositide 5-phosphatase (EC 3.1.3.36), syj1 (O43001). Source: Comparative mechanistic and substrate specificity study of inositol polyphosphate 5-phosphatase Schizosaccharomyces pombe Synaptojanin and SHIP2 (PMID 15316017).
  - Inositol 1,2,4,5-tetrakisphosphate + H2O => Inositol 1,2,4-trisphosphate + Phosphate; cofactor Mg2+
  values for wildtype, pH 7.4, 30.0 °C: kcat/Km(Inositol 1,2,4,5-tetrakisphosphate) 4.66e+04 M^-1 s^-1